Potential molecular mechanism of bisphenol Z action on mitochondrial metabolism in human ovarian GCs
Bisphenol Z at environmentally relevant dose dysregulates mitochondrial metabolism and proliferative capacity in human ovarian granulosa cells by inducing changes in metabolic substrate utilization. Paulina Głód, et al. Arch Toxicol. 2025 Dec 22;100(4). PMC13043577, F9

Schematic representation of potential molecular mechanism of bisphenol Z action on mitochondrial metabolism in human ovarian GCs. Upon exposure to bisphenol Z, the compound has the capacity to directly affect mitochondrial metabolism by causing initial decrease in ATP Production, accompanied by a change in metabolic substrate utilization (switch from a glucose and glutamine-dominant metabolism to fatty acids-dominant metabolism). This action can be modulated by activation of PPAR pathway, as increase in mRNA expression of PPARα and PPARδ is observed. PPARα function is to promote fatty acid oxidation, while PPARδ acts as a ligand-activated transcription factor that promotes fatty acid uptake, transport, and oxidation. The observed change in substrate utilization profile subsequently leads to an increase in ATP production, further disrupting overall metabolic homeostasis

Candidate Homo sapiens genes, from OCR of the figure and alias matching: CD36, SLC27A1, PPARA
